Organism: Mycolicibacterium paratuberculosis (strain ATCC BAA-968 / K-10) (Mycobacterium paratuberculosis)

Member: 1,4-alpha-glucan branching enzyme GlgB, gene glgB (MAP_2434), UniProt Q73X75, EC 2.4.1.18
  Transfers a segment of a (1->4)-alpha-D-glucan chain to a primary hydroxy group in a similar glucan chain.
  Evidence for the pathway: by sequence model
Member: Glucose-1-phosphate adenylyltransferase, gene glgC (MAP_2564c), UniProt Q73WU6, EC 2.7.7.27
  alpha-D-glucose 1-phosphate + ATP + H(+) = ADP-alpha-D-glucose + diphosphate [RHEA:12120]
  Evidence for the pathway: by sequence model
Member: Maltokinase, gene mak (MAP_3529), UniProt Q73U39, EC 2.7.1.175
  D-maltose + ATP = alpha-maltose 1-phosphate + ADP + H(+) [RHEA:31915]

Pathway: glycogen biosynthesis (glycan biosynthesis) in Mycolicibacterium paratuberculosis (strain ATCC BAA-968 / K-10) (Mycobacterium paratuberculosis).
